Ganglioside GM1 (d18:1(4E))

SwissLipids class SLM:000389738.
Abbreviation: GM1(d18:1(4E))
Synonyms: beta-D-galactosyl-(1->3)-N-acetyl-beta-D-galactosaminyl-(1->4)-[alpha-N-acetylneuraminosyl-(2->3)]-beta-D-galactosyl-(1->4)-beta-D-glucosyl-(1<->1')-ceramide | beta-D-galactosyl-(1->3)-N-acetyl-beta-D-galactosaminyl-(1->4)-[alpha-N-acetylneuraminosyl-(2->3)]-beta-D-galactosyl-(1->4)-beta-D-glucosyl-(1<->1')-N-acyl-sphing-4-enine | Ganglioside GM1 (d18:1(4E))
Parent class: Ganglioside GM1a
Formula: C56H95N3O31R
SMILES: C([C@@H]([C@@H](/C=C/CCCCCCCCCCCCC)O)NC(*)=O)O[C@H]1[C@@H]([C@H]([C@@H]([C@H](O1)CO)O[C@H]2[C@@H]([C@H]([C@H]([C@H](O2)CO)O[C@H]3[C@@H]([C@H]([C@H]([C@H](O3)CO)O)O[C@H]4[C@@H]([C@H]([C@H]([C@H](O4)CO)O)O)O)NC(C)=O)O[C@@]5(C[C@@H]([C@H]([C@@](O5)([C@@H]([C@@H](CO)O)O)[H])NC(C)=O)O)C([O-])=O)O)O)O
ChEBI: CHEBI:77709
Lipid structures in the class: 85
PMIDs: 10405317, 10502288, 11298736, 11341836, 11696012, 14970224, 15847605, 16934889, 8288606, 8920913, 9266697, 9312075, 9582303